Organism: Escherichia coli O157:H7

Member: Phosphoglycerol transferase I, gene mdoB (Z5959), UniProt Q8XB59, EC 2.7.8.20
  a phosphatidylglycerol + a membrane-derived-oligosaccharide D-glucose = a 1,2-diacyl-sn-glycerol + a membrane-derived-oligosaccharide 6-(glycerophospho)-D-glucose.
  Location: Cell inner membrane; Multi-pass membrane protein
  Evidence for the pathway: by sequence model
Member: Glucans biosynthesis protein C, gene mdoC (Z1681), UniProt Q8X9I6, EC 2.1.-.-
  Location: Cell membrane; Multi-pass membrane protein
  Function: Necessary for the succinyl substitution of periplasmic glucans. Could catalyze the transfer of succinyl residues from the cytoplasmic side of the membrane to the nascent glucan backbones on the periplasmic side of the membrane.
  Evidence for the pathway: by sequence model
Member: Glucans biosynthesis protein D, gene mdoD (Z2294), UniProt Q8X9V1
  Location: Periplasm
  Function: Probably involved in the control of the structural glucose backbone of osmoregulated periplasmic glucans (OPGs).
Member: Glucans biosynthesis protein G, gene mdoG (Z1683), UniProt P67556
  Location: Periplasm
  Function: Involved in the biosynthesis of osmoregulated periplasmic glucans (OPGs).
Member: Glucans biosynthesis glucosyltransferase H, gene mdoH (Z1684), UniProt P62518, EC 2.4.1.-
  Location: Cell inner membrane; Multi-pass membrane protein
  Function: Involved in the biosynthesis of osmoregulated periplasmic glucans (OPGs).

Pathway: osmoregulated periplasmic glucan (OPG) biosynthesis (glycan metabolism) in Escherichia coli O157:H7.
